Pathway figure: Tipping the Balance: Vitamin D Inadequacy in Children Impacts the Major Gut Bacterial Phyla
Paper: Tipping the Balance: Vitamin D Inadequacy in Children Impacts the Major Gut Bacterial Phyla. Parul Singh, et al. Biomedicines. 2022 Feb;10(2):278. PMC8869474, F1
Possible Homo sapiens genes, matched automatically to the figure's text: DHCR7, CYP24A1, CYP2R1, CYP27B1, VDR

Caption: The chosen candidate genes’ involvement in the vitamin D cascade are displayed. Vitamin D is mostly obtained through sunlight or food sources in humans. UVB light from the sun penetrates the skin and converts 7-dehydrocholesterol (7DHC) to pre-vitamin D, which is rapidly transformed to vitamin D. DHCR7/NADSYN1 removes 7DHC from the vitamin D pathway. D is hydroxylated in the liver to 25(OH)D3, primarily by CYP2R1. Following that, 25(OH)D is delivered to the kidney by vitamin D binding protein (VDBP), which is encoded by GC, where it is converted by CYP27B1 to its active form, 1,25(OH)2D. Finally, CYP24A1 catabolizes both 25(OH)D and 1,25(OH)2D to calcitroic acid, which is physiologically inactive and water soluble. The active form of vitamin D bound to VDBP is delivered in blood to its target cells, where it acts as a ligand for the vitamin D receptor (VDR), a nuclear transcription factor that regulates transcription and translation of messenger RNA, leading to the synthesis of vitamin D-dependent proteins.
